N-(Carboxyaminomethyl)urea
KEGG compound C06382

Properties:
Formula: C3H7N3O3
Exact mass: 133.0487
Mol weight: 133.11

Reactions:
Methylenediurea + H2O <=> N-(Carboxyaminomethyl)urea + Ammonia (R05170, EC 3.5.1.141, 3.5.3.21)
N-(Carboxyaminomethyl)urea <=> N-(Aminomethyl)urea + CO2 (R05171, EC 3.5.1.141, 3.5.3.21)

Cross-references:
PubChem: 8618
ChEBI: 15569
NIKKAJI: J2.760.739J
